Organism: Xenopus laevis
Source: PhosphoSitePlus kinase-substrate dataset
Notation: residue and position, then seven residues on each side, with modifiable residues in lower case

Substrates (1):
- kif2c.S (kinesin family member 2C S homeolog): S196 NNQGRRKsNIVKEME (in vivo); S719 LQVEEQAsKQISKKK (in vivo)

Kinase: aurka
